2,2',3',4,4',5-hexachlorobiphenyl (part 2 of 17)
Mus musculus, Comparative Toxicogenomics Database, MeSH C029790

- [2,4,4'-trichlorobiphenyl co-treated with 2,5,2',5'-tetrachlorobiphenyl co-treated with 2,4,5,2',5'-pentachlorobiphenyl co-treated with 2,2',3',4,4',5-hexachlorobiphenyl co-treated with 2,4,5,2',4',5'-hexachlorobiphenyl co-treated with PCB 180] results in decreased expression of ASPA mRNA (PMID 25510870)
- [2,4,4'-trichlorobiphenyl co-treated with 2,5,2',5'-tetrachlorobiphenyl co-treated with 2,4,5,2',5'-pentachlorobiphenyl co-treated with 2,2',3',4,4',5-hexachlorobiphenyl co-treated with 2,4,5,2',4',5'-hexachlorobiphenyl co-treated with PCB 180] results in decreased expression of ASPH mRNA (PMID 25510870)
- [2,4,4'-trichlorobiphenyl co-treated with 2,5,2',5'-tetrachlorobiphenyl co-treated with 2,4,5,2',5'-pentachlorobiphenyl co-treated with 2,2',3',4,4',5-hexachlorobiphenyl co-treated with 2,4,5,2',4',5'-hexachlorobiphenyl co-treated with PCB 180] results in increased expression of ASPM mRNA (PMID 25510870)
- [2,4,4'-trichlorobiphenyl co-treated with 2,5,2',5'-tetrachlorobiphenyl co-treated with 2,4,5,2',5'-pentachlorobiphenyl co-treated with 2,2',3',4,4',5-hexachlorobiphenyl co-treated with 2,4,5,2',4',5'-hexachlorobiphenyl co-treated with PCB 180] results in increased expression of ASXL3 mRNA (PMID 25510870)
- [2,4,4'-trichlorobiphenyl co-treated with 2,5,2',5'-tetrachlorobiphenyl co-treated with 2,4,5,2',5'-pentachlorobiphenyl co-treated with 2,2',3',4,4',5-hexachlorobiphenyl co-treated with 2,4,5,2',4',5'-hexachlorobiphenyl co-treated with PCB 180] results in increased expression of ATAD2B mRNA (PMID 25510870)
- [2,4,4'-trichlorobiphenyl co-treated with 2,5,2',5'-tetrachlorobiphenyl co-treated with 2,4,5,2',5'-pentachlorobiphenyl co-treated with 2,2',3',4,4',5-hexachlorobiphenyl co-treated with 2,4,5,2',4',5'-hexachlorobiphenyl co-treated with PCB 180] results in increased expression of ATAD5 mRNA (PMID 25510870)
- [2,4,4'-trichlorobiphenyl co-treated with 2,5,2',5'-tetrachlorobiphenyl co-treated with 2,4,5,2',5'-pentachlorobiphenyl co-treated with 2,2',3',4,4',5-hexachlorobiphenyl co-treated with 2,4,5,2',4',5'-hexachlorobiphenyl co-treated with PCB 180] results in increased expression of ATM mRNA (PMID 25510870)
- [2,4,4'-trichlorobiphenyl co-treated with 2,5,2',5'-tetrachlorobiphenyl co-treated with 2,4,5,2',5'-pentachlorobiphenyl co-treated with 2,2',3',4,4',5-hexachlorobiphenyl co-treated with 2,4,5,2',4',5'-hexachlorobiphenyl co-treated with PCB 180] results in increased expression of ATM protein (PMID 25510870)
- [2,4,4'-trichlorobiphenyl co-treated with 2,5,2',5'-tetrachlorobiphenyl co-treated with 2,4,5,2',5'-pentachlorobiphenyl co-treated with 2,2',3',4,4',5-hexachlorobiphenyl co-treated with 2,4,5,2',4',5'-hexachlorobiphenyl co-treated with PCB 180] results in increased expression of ATOH1 mRNA (PMID 25510870)
- [2,4,4'-trichlorobiphenyl co-treated with 2,5,2',5'-tetrachlorobiphenyl co-treated with 2,4,5,2',5'-pentachlorobiphenyl co-treated with 2,2',3',4,4',5-hexachlorobiphenyl co-treated with 2,4,5,2',4',5'-hexachlorobiphenyl co-treated with PCB 180] results in decreased expression of ATP2B2 mRNA (PMID 25510870)
- [2,4,4'-trichlorobiphenyl co-treated with 2,5,2',5'-tetrachlorobiphenyl co-treated with 2,4,5,2',5'-pentachlorobiphenyl co-treated with 2,2',3',4,4',5-hexachlorobiphenyl co-treated with 2,4,5,2',4',5'-hexachlorobiphenyl co-treated with PCB 180] results in decreased expression of ATP2B3 mRNA (PMID 25510870)
- [2,4,4'-trichlorobiphenyl co-treated with 2,5,2',5'-tetrachlorobiphenyl co-treated with 2,4,5,2',5'-pentachlorobiphenyl co-treated with 2,2',3',4,4',5-hexachlorobiphenyl co-treated with 2,4,5,2',4',5'-hexachlorobiphenyl co-treated with PCB 180] results in decreased expression of ATP2B4 mRNA (PMID 25510870)
- [2,4,4'-trichlorobiphenyl co-treated with 2,5,2',5'-tetrachlorobiphenyl co-treated with 2,4,5,2',5'-pentachlorobiphenyl co-treated with 2,2',3',4,4',5-hexachlorobiphenyl co-treated with 2,4,5,2',4',5'-hexachlorobiphenyl co-treated with PCB 180] results in decreased expression of ATP5F1E mRNA (PMID 25510870)
- [2,4,4'-trichlorobiphenyl co-treated with 2,5,2',5'-tetrachlorobiphenyl co-treated with 2,4,5,2',5'-pentachlorobiphenyl co-treated with 2,2',3',4,4',5-hexachlorobiphenyl co-treated with 2,4,5,2',4',5'-hexachlorobiphenyl co-treated with PCB 180] results in decreased expression of ATP5MC1 mRNA (PMID 25510870)
- [2,4,4'-trichlorobiphenyl co-treated with 2,5,2',5'-tetrachlorobiphenyl co-treated with 2,4,5,2',5'-pentachlorobiphenyl co-treated with 2,2',3',4,4',5-hexachlorobiphenyl co-treated with 2,4,5,2',4',5'-hexachlorobiphenyl co-treated with PCB 180] results in decreased expression of ATP5MF mRNA (PMID 25510870)
- [2,4,4'-trichlorobiphenyl co-treated with 2,5,2',5'-tetrachlorobiphenyl co-treated with 2,4,5,2',5'-pentachlorobiphenyl co-treated with 2,2',3',4,4',5-hexachlorobiphenyl co-treated with 2,4,5,2',4',5'-hexachlorobiphenyl co-treated with PCB 180] results in decreased expression of ATP5MG mRNA (PMID 25510870)
- [2,4,4'-trichlorobiphenyl co-treated with 2,5,2',5'-tetrachlorobiphenyl co-treated with 2,4,5,2',5'-pentachlorobiphenyl co-treated with 2,2',3',4,4',5-hexachlorobiphenyl co-treated with 2,4,5,2',4',5'-hexachlorobiphenyl co-treated with PCB 180] results in decreased expression of ATP5MK mRNA (PMID 25510870)
- [2,4,4'-trichlorobiphenyl co-treated with 2,5,2',5'-tetrachlorobiphenyl co-treated with 2,4,5,2',5'-pentachlorobiphenyl co-treated with 2,2',3',4,4',5-hexachlorobiphenyl co-treated with 2,4,5,2',4',5'-hexachlorobiphenyl co-treated with PCB 180] results in decreased expression of ATP6AP1L mRNA (PMID 25510870)
- [2,4,4'-trichlorobiphenyl co-treated with 2,5,2',5'-tetrachlorobiphenyl co-treated with 2,4,5,2',5'-pentachlorobiphenyl co-treated with 2,2',3',4,4',5-hexachlorobiphenyl co-treated with 2,4,5,2',4',5'-hexachlorobiphenyl co-treated with PCB 180] results in decreased expression of ATP6V1G3 mRNA (PMID 25510870)
- [2,4,4'-trichlorobiphenyl co-treated with 2,5,2',5'-tetrachlorobiphenyl co-treated with 2,4,5,2',5'-pentachlorobiphenyl co-treated with 2,2',3',4,4',5-hexachlorobiphenyl co-treated with 2,4,5,2',4',5'-hexachlorobiphenyl co-treated with PCB 180] results in increased expression of ATR mRNA (PMID 25510870)
- [2,4,4'-trichlorobiphenyl co-treated with 2,5,2',5'-tetrachlorobiphenyl co-treated with 2,4,5,2',5'-pentachlorobiphenyl co-treated with 2,2',3',4,4',5-hexachlorobiphenyl co-treated with 2,4,5,2',4',5'-hexachlorobiphenyl co-treated with PCB 180] results in increased expression of ATXN7L2 mRNA (PMID 25510870)
- [2,4,4'-trichlorobiphenyl co-treated with 2,5,2',5'-tetrachlorobiphenyl co-treated with 2,4,5,2',5'-pentachlorobiphenyl co-treated with 2,2',3',4,4',5-hexachlorobiphenyl co-treated with 2,4,5,2',4',5'-hexachlorobiphenyl co-treated with PCB 180] results in decreased expression of AUH mRNA (PMID 25510870)
- [2,4,4'-trichlorobiphenyl co-treated with 2,5,2',5'-tetrachlorobiphenyl co-treated with 2,4,5,2',5'-pentachlorobiphenyl co-treated with 2,2',3',4,4',5-hexachlorobiphenyl co-treated with 2,4,5,2',4',5'-hexachlorobiphenyl co-treated with PCB 180] results in increased expression of AURKA mRNA (PMID 25510870)
- [2,4,4'-trichlorobiphenyl co-treated with 2,5,2',5'-tetrachlorobiphenyl co-treated with 2,4,5,2',5'-pentachlorobiphenyl co-treated with 2,2',3',4,4',5-hexachlorobiphenyl co-treated with 2,4,5,2',4',5'-hexachlorobiphenyl co-treated with PCB 180] results in increased expression of AURKB mRNA (PMID 25510870)
- [2,4,4'-trichlorobiphenyl co-treated with 2,5,2',5'-tetrachlorobiphenyl co-treated with 2,4,5,2',5'-pentachlorobiphenyl co-treated with 2,2',3',4,4',5-hexachlorobiphenyl co-treated with 2,4,5,2',4',5'-hexachlorobiphenyl co-treated with PCB 180] results in decreased expression of AVPI1 mRNA (PMID 25510870)
- [2,4,4'-trichlorobiphenyl co-treated with 2,5,2',5'-tetrachlorobiphenyl co-treated with 2,4,5,2',5'-pentachlorobiphenyl co-treated with 2,2',3',4,4',5-hexachlorobiphenyl co-treated with 2,4,5,2',4',5'-hexachlorobiphenyl co-treated with PCB 180] results in decreased expression of AZGP1 mRNA (PMID 25510870)
- [2,4,4'-trichlorobiphenyl co-treated with 2,5,2',5'-tetrachlorobiphenyl co-treated with 2,4,5,2',5'-pentachlorobiphenyl co-treated with 2,2',3',4,4',5-hexachlorobiphenyl co-treated with 2,4,5,2',4',5'-hexachlorobiphenyl co-treated with PCB 180] results in decreased expression of B3GAT1 mRNA (PMID 25510870)
- [2,4,4'-trichlorobiphenyl co-treated with 2,5,2',5'-tetrachlorobiphenyl co-treated with 2,4,5,2',5'-pentachlorobiphenyl co-treated with 2,2',3',4,4',5-hexachlorobiphenyl co-treated with 2,4,5,2',4',5'-hexachlorobiphenyl co-treated with PCB 180] results in decreased expression of B3GAT2 mRNA (PMID 25510870)
- [2,4,4'-trichlorobiphenyl co-treated with 2,5,2',5'-tetrachlorobiphenyl co-treated with 2,4,5,2',5'-pentachlorobiphenyl co-treated with 2,2',3',4,4',5-hexachlorobiphenyl co-treated with 2,4,5,2',4',5'-hexachlorobiphenyl co-treated with PCB 180] results in increased expression of B4GALNT4 mRNA (PMID 25510870)
- [2,4,4'-trichlorobiphenyl co-treated with 2,5,2',5'-tetrachlorobiphenyl co-treated with 2,4,5,2',5'-pentachlorobiphenyl co-treated with 2,2',3',4,4',5-hexachlorobiphenyl co-treated with 2,4,5,2',4',5'-hexachlorobiphenyl co-treated with PCB 180] results in increased expression of BABAM2 mRNA (PMID 25510870)
- [2,4,4'-trichlorobiphenyl co-treated with 2,5,2',5'-tetrachlorobiphenyl co-treated with 2,4,5,2',5'-pentachlorobiphenyl co-treated with 2,2',3',4,4',5-hexachlorobiphenyl co-treated with 2,4,5,2',4',5'-hexachlorobiphenyl co-treated with PCB 180] results in increased expression of BARD1 mRNA (PMID 25510870)
- [2,4,4'-trichlorobiphenyl co-treated with 2,5,2',5'-tetrachlorobiphenyl co-treated with 2,4,5,2',5'-pentachlorobiphenyl co-treated with 2,2',3',4,4',5-hexachlorobiphenyl co-treated with 2,4,5,2',4',5'-hexachlorobiphenyl co-treated with PCB 180] results in increased expression of BARHL1 mRNA (PMID 25510870)
- [2,4,4'-trichlorobiphenyl co-treated with 2,5,2',5'-tetrachlorobiphenyl co-treated with 2,4,5,2',5'-pentachlorobiphenyl co-treated with 2,2',3',4,4',5-hexachlorobiphenyl co-treated with 2,4,5,2',4',5'-hexachlorobiphenyl co-treated with PCB 180] results in decreased expression of BARX2 mRNA (PMID 25510870)
- [2,4,4'-trichlorobiphenyl co-treated with 2,5,2',5'-tetrachlorobiphenyl co-treated with 2,4,5,2',5'-pentachlorobiphenyl co-treated with 2,2',3',4,4',5-hexachlorobiphenyl co-treated with 2,4,5,2',4',5'-hexachlorobiphenyl co-treated with PCB 180] results in increased expression of BAZ1A mRNA (PMID 25510870)
- [2,4,4'-trichlorobiphenyl co-treated with 2,5,2',5'-tetrachlorobiphenyl co-treated with 2,4,5,2',5'-pentachlorobiphenyl co-treated with 2,2',3',4,4',5-hexachlorobiphenyl co-treated with 2,4,5,2',4',5'-hexachlorobiphenyl co-treated with PCB 180] results in increased expression of BAZ2B mRNA (PMID 25510870)
- [2,4,4'-trichlorobiphenyl co-treated with 2,5,2',5'-tetrachlorobiphenyl co-treated with 2,4,5,2',5'-pentachlorobiphenyl co-treated with 2,2',3',4,4',5-hexachlorobiphenyl co-treated with 2,4,5,2',4',5'-hexachlorobiphenyl co-treated with PCB 180] results in increased expression of BBX mRNA (PMID 25510870)
- 2,2',3',4,4',5-hexachlorobiphenyl inhibits the reaction [[Dexamethasone co-treated with INS1 protein co-treated with 1-Methyl-3-isobutylxanthine] results in decreased expression of BCL2L1 protein] (PMID 29704545)
- 2,2',3',4,4',5-hexachlorobiphenyl inhibits the reaction [TNF protein results in decreased expression of BCL2L1 protein] (PMID 29704545)
- [2,4,4'-trichlorobiphenyl co-treated with 2,5,2',5'-tetrachlorobiphenyl co-treated with 2,4,5,2',5'-pentachlorobiphenyl co-treated with 2,2',3',4,4',5-hexachlorobiphenyl co-treated with 2,4,5,2',4',5'-hexachlorobiphenyl co-treated with PCB 180] results in decreased expression of BCL2L14 mRNA (PMID 25510870)
- [2,4,4'-trichlorobiphenyl co-treated with 2,5,2',5'-tetrachlorobiphenyl co-treated with 2,4,5,2',5'-pentachlorobiphenyl co-treated with 2,2',3',4,4',5-hexachlorobiphenyl co-treated with 2,4,5,2',4',5'-hexachlorobiphenyl co-treated with PCB 180] results in decreased expression of BEND4 mRNA (PMID 25510870)
- [2,4,4'-trichlorobiphenyl co-treated with 2,5,2',5'-tetrachlorobiphenyl co-treated with 2,4,5,2',5'-pentachlorobiphenyl co-treated with 2,2',3',4,4',5-hexachlorobiphenyl co-treated with 2,4,5,2',4',5'-hexachlorobiphenyl co-treated with PCB 180] results in increased expression of BEND7 mRNA (PMID 25510870)
- [2,4,4'-trichlorobiphenyl co-treated with 2,5,2',5'-tetrachlorobiphenyl co-treated with 2,4,5,2',5'-pentachlorobiphenyl co-treated with 2,2',3',4,4',5-hexachlorobiphenyl co-treated with 2,4,5,2',4',5'-hexachlorobiphenyl co-treated with PCB 180] results in increased expression of BIRC3 mRNA (PMID 25510870)
- 2,2',3',4,4',5-hexachlorobiphenyl inhibits the reaction [[Dexamethasone co-treated with INS1 protein co-treated with 1-Methyl-3-isobutylxanthine] results in decreased expression of BIRC5 protein] (PMID 29704545)
- 2,2',3',4,4',5-hexachlorobiphenyl inhibits the reaction [TNF protein results in decreased expression of BIRC5 protein] (PMID 29704545)
- [2,4,4'-trichlorobiphenyl co-treated with 2,5,2',5'-tetrachlorobiphenyl co-treated with 2,4,5,2',5'-pentachlorobiphenyl co-treated with 2,2',3',4,4',5-hexachlorobiphenyl co-treated with 2,4,5,2',4',5'-hexachlorobiphenyl co-treated with PCB 180] results in increased expression of BIRC5 mRNA (PMID 25510870)
- [2,4,4'-trichlorobiphenyl co-treated with 2,5,2',5'-tetrachlorobiphenyl co-treated with 2,4,5,2',5'-pentachlorobiphenyl co-treated with 2,2',3',4,4',5-hexachlorobiphenyl co-treated with 2,4,5,2',4',5'-hexachlorobiphenyl co-treated with PCB 180] results in decreased expression of BLTP3A mRNA (PMID 25510870)
- [2,4,4'-trichlorobiphenyl co-treated with 2,5,2',5'-tetrachlorobiphenyl co-treated with 2,4,5,2',5'-pentachlorobiphenyl co-treated with 2,2',3',4,4',5-hexachlorobiphenyl co-treated with 2,4,5,2',4',5'-hexachlorobiphenyl co-treated with PCB 180] results in decreased expression of BMAL2 mRNA (PMID 25510870)
- [2,4,4'-trichlorobiphenyl co-treated with 2,5,2',5'-tetrachlorobiphenyl co-treated with 2,4,5,2',5'-pentachlorobiphenyl co-treated with 2,2',3',4,4',5-hexachlorobiphenyl co-treated with 2,4,5,2',4',5'-hexachlorobiphenyl co-treated with PCB 180] results in increased expression of BNIP2 mRNA (PMID 25510870)
- [2,4,4'-trichlorobiphenyl co-treated with 2,5,2',5'-tetrachlorobiphenyl co-treated with 2,4,5,2',5'-pentachlorobiphenyl co-treated with 2,2',3',4,4',5-hexachlorobiphenyl co-treated with 2,4,5,2',4',5'-hexachlorobiphenyl co-treated with PCB 180] results in increased expression of BORA mRNA (PMID 25510870)
- [2,4,4'-trichlorobiphenyl co-treated with 2,5,2',5'-tetrachlorobiphenyl co-treated with 2,4,5,2',5'-pentachlorobiphenyl co-treated with 2,2',3',4,4',5-hexachlorobiphenyl co-treated with 2,4,5,2',4',5'-hexachlorobiphenyl co-treated with PCB 180] results in decreased expression of BPIFB6 mRNA (PMID 25510870)
- [2,4,4'-trichlorobiphenyl co-treated with 2,5,2',5'-tetrachlorobiphenyl co-treated with 2,4,5,2',5'-pentachlorobiphenyl co-treated with 2,2',3',4,4',5-hexachlorobiphenyl co-treated with 2,4,5,2',4',5'-hexachlorobiphenyl co-treated with PCB 180] results in increased expression of BRCA2 mRNA (PMID 25510870)
- [2,4,4'-trichlorobiphenyl co-treated with 2,5,2',5'-tetrachlorobiphenyl co-treated with 2,4,5,2',5'-pentachlorobiphenyl co-treated with 2,2',3',4,4',5-hexachlorobiphenyl co-treated with 2,4,5,2',4',5'-hexachlorobiphenyl co-treated with PCB 180] results in increased expression of BRCA2 protein (PMID 25510870)
- [2,4,4'-trichlorobiphenyl co-treated with 2,5,2',5'-tetrachlorobiphenyl co-treated with 2,4,5,2',5'-pentachlorobiphenyl co-treated with 2,2',3',4,4',5-hexachlorobiphenyl co-treated with 2,4,5,2',4',5'-hexachlorobiphenyl co-treated with PCB 180] results in increased expression of BRD8 mRNA (PMID 25510870)
- [2,4,4'-trichlorobiphenyl co-treated with 2,5,2',5'-tetrachlorobiphenyl co-treated with 2,4,5,2',5'-pentachlorobiphenyl co-treated with 2,2',3',4,4',5-hexachlorobiphenyl co-treated with 2,4,5,2',4',5'-hexachlorobiphenyl co-treated with PCB 180] results in decreased expression of BRICD5 mRNA (PMID 25510870)
- [2,4,4'-trichlorobiphenyl co-treated with 2,5,2',5'-tetrachlorobiphenyl co-treated with 2,4,5,2',5'-pentachlorobiphenyl co-treated with 2,2',3',4,4',5-hexachlorobiphenyl co-treated with 2,4,5,2',4',5'-hexachlorobiphenyl co-treated with PCB 180] results in decreased expression of BRINP3 mRNA (PMID 25510870)
- [2,4,4'-trichlorobiphenyl co-treated with 2,5,2',5'-tetrachlorobiphenyl co-treated with 2,4,5,2',5'-pentachlorobiphenyl co-treated with 2,2',3',4,4',5-hexachlorobiphenyl co-treated with 2,4,5,2',4',5'-hexachlorobiphenyl co-treated with PCB 180] results in increased expression of BRIP1 mRNA (PMID 25510870)
- [2,4,4'-trichlorobiphenyl co-treated with 2,5,2',5'-tetrachlorobiphenyl co-treated with 2,4,5,2',5'-pentachlorobiphenyl co-treated with 2,2',3',4,4',5-hexachlorobiphenyl co-treated with 2,4,5,2',4',5'-hexachlorobiphenyl co-treated with PCB 180] results in decreased expression of BRWD3 mRNA (PMID 25510870)
- [2,4,4'-trichlorobiphenyl co-treated with 2,5,2',5'-tetrachlorobiphenyl co-treated with 2,4,5,2',5'-pentachlorobiphenyl co-treated with 2,2',3',4,4',5-hexachlorobiphenyl co-treated with 2,4,5,2',4',5'-hexachlorobiphenyl co-treated with PCB 180] results in increased expression of BTG1 mRNA (PMID 25510870)
- [2,4,4'-trichlorobiphenyl co-treated with 2,5,2',5'-tetrachlorobiphenyl co-treated with 2,4,5,2',5'-pentachlorobiphenyl co-treated with 2,2',3',4,4',5-hexachlorobiphenyl co-treated with 2,4,5,2',4',5'-hexachlorobiphenyl co-treated with PCB 180] results in decreased expression of BTNL5-PS mRNA (PMID 25510870)
- [2,4,4'-trichlorobiphenyl co-treated with 2,5,2',5'-tetrachlorobiphenyl co-treated with 2,4,5,2',5'-pentachlorobiphenyl co-treated with 2,2',3',4,4',5-hexachlorobiphenyl co-treated with 2,4,5,2',4',5'-hexachlorobiphenyl co-treated with PCB 180] results in increased expression of BUB1 mRNA (PMID 25510870)
- [2,4,4'-trichlorobiphenyl co-treated with 2,5,2',5'-tetrachlorobiphenyl co-treated with 2,4,5,2',5'-pentachlorobiphenyl co-treated with 2,2',3',4,4',5-hexachlorobiphenyl co-treated with 2,4,5,2',4',5'-hexachlorobiphenyl co-treated with PCB 180] results in increased expression of BUB1B mRNA (PMID 25510870)
- [2,4,4'-trichlorobiphenyl co-treated with 2,5,2',5'-tetrachlorobiphenyl co-treated with 2,4,5,2',5'-pentachlorobiphenyl co-treated with 2,2',3',4,4',5-hexachlorobiphenyl co-treated with 2,4,5,2',4',5'-hexachlorobiphenyl co-treated with PCB 180] results in decreased expression of C1QTNF4 mRNA (PMID 25510870)
- [2,4,4'-trichlorobiphenyl co-treated with 2,5,2',5'-tetrachlorobiphenyl co-treated with 2,4,5,2',5'-pentachlorobiphenyl co-treated with 2,2',3',4,4',5-hexachlorobiphenyl co-treated with 2,4,5,2',4',5'-hexachlorobiphenyl co-treated with PCB 180] results in decreased expression of C7 mRNA (PMID 25510870)
- [2,4,4'-trichlorobiphenyl co-treated with 2,5,2',5'-tetrachlorobiphenyl co-treated with 2,4,5,2',5'-pentachlorobiphenyl co-treated with 2,2',3',4,4',5-hexachlorobiphenyl co-treated with 2,4,5,2',4',5'-hexachlorobiphenyl co-treated with PCB 180] results in decreased expression of C8B mRNA (PMID 25510870)
- [2,4,4'-trichlorobiphenyl co-treated with 2,5,2',5'-tetrachlorobiphenyl co-treated with 2,4,5,2',5'-pentachlorobiphenyl co-treated with 2,2',3',4,4',5-hexachlorobiphenyl co-treated with 2,4,5,2',4',5'-hexachlorobiphenyl co-treated with PCB 180] results in increased expression of CACNA1F mRNA (PMID 25510870)
- [2,4,4'-trichlorobiphenyl co-treated with 2,5,2',5'-tetrachlorobiphenyl co-treated with 2,4,5,2',5'-pentachlorobiphenyl co-treated with 2,2',3',4,4',5-hexachlorobiphenyl co-treated with 2,4,5,2',4',5'-hexachlorobiphenyl co-treated with PCB 180] results in decreased expression of CACNG7 mRNA (PMID 25510870)
- [2,4,4'-trichlorobiphenyl co-treated with 2,5,2',5'-tetrachlorobiphenyl co-treated with 2,4,5,2',5'-pentachlorobiphenyl co-treated with 2,2',3',4,4',5-hexachlorobiphenyl co-treated with 2,4,5,2',4',5'-hexachlorobiphenyl co-treated with PCB 180] results in decreased expression of CALB1 mRNA (PMID 25510870)
- [2,4,4'-trichlorobiphenyl co-treated with 2,5,2',5'-tetrachlorobiphenyl co-treated with 2,4,5,2',5'-pentachlorobiphenyl co-treated with 2,2',3',4,4',5-hexachlorobiphenyl co-treated with 2,4,5,2',4',5'-hexachlorobiphenyl co-treated with PCB 180] results in decreased expression of CALB2 mRNA (PMID 25510870)
- [2,4,4'-trichlorobiphenyl co-treated with 2,5,2',5'-tetrachlorobiphenyl co-treated with 2,4,5,2',5'-pentachlorobiphenyl co-treated with 2,2',3',4,4',5-hexachlorobiphenyl co-treated with 2,4,5,2',4',5'-hexachlorobiphenyl co-treated with PCB 180] results in decreased expression of CALM3 mRNA (PMID 25510870)
- [2,4,4'-trichlorobiphenyl co-treated with 2,5,2',5'-tetrachlorobiphenyl co-treated with 2,4,5,2',5'-pentachlorobiphenyl co-treated with 2,2',3',4,4',5-hexachlorobiphenyl co-treated with 2,4,5,2',4',5'-hexachlorobiphenyl co-treated with PCB 180] results in decreased expression of CALY mRNA (PMID 25510870)
- [2,4,4'-trichlorobiphenyl co-treated with 2,5,2',5'-tetrachlorobiphenyl co-treated with 2,4,5,2',5'-pentachlorobiphenyl co-treated with 2,2',3',4,4',5-hexachlorobiphenyl co-treated with 2,4,5,2',4',5'-hexachlorobiphenyl co-treated with PCB 180] results in decreased expression of CAMK2A mRNA (PMID 25510870)
- [2,4,4'-trichlorobiphenyl co-treated with 2,5,2',5'-tetrachlorobiphenyl co-treated with 2,4,5,2',5'-pentachlorobiphenyl co-treated with 2,2',3',4,4',5-hexachlorobiphenyl co-treated with 2,4,5,2',4',5'-hexachlorobiphenyl co-treated with PCB 180] results in decreased expression of CAMK2B mRNA (PMID 25510870)
- [2,4,4'-trichlorobiphenyl co-treated with 2,5,2',5'-tetrachlorobiphenyl co-treated with 2,4,5,2',5'-pentachlorobiphenyl co-treated with 2,2',3',4,4',5-hexachlorobiphenyl co-treated with 2,4,5,2',4',5'-hexachlorobiphenyl co-treated with PCB 180] results in decreased expression of CAMK2N1 mRNA (PMID 25510870)
- [2,4,4'-trichlorobiphenyl co-treated with 2,5,2',5'-tetrachlorobiphenyl co-treated with 2,4,5,2',5'-pentachlorobiphenyl co-treated with 2,2',3',4,4',5-hexachlorobiphenyl co-treated with 2,4,5,2',4',5'-hexachlorobiphenyl co-treated with PCB 180] results in decreased expression of CAMK4 mRNA (PMID 25510870)
- [2,4,4'-trichlorobiphenyl co-treated with 2,5,2',5'-tetrachlorobiphenyl co-treated with 2,4,5,2',5'-pentachlorobiphenyl co-treated with 2,2',3',4,4',5-hexachlorobiphenyl co-treated with 2,4,5,2',4',5'-hexachlorobiphenyl co-treated with PCB 180] results in decreased expression of CAMKK2 mRNA (PMID 25510870)
- [2,4,4'-trichlorobiphenyl co-treated with 2,5,2',5'-tetrachlorobiphenyl co-treated with 2,4,5,2',5'-pentachlorobiphenyl co-treated with 2,2',3',4,4',5-hexachlorobiphenyl co-treated with 2,4,5,2',4',5'-hexachlorobiphenyl co-treated with PCB 180] results in decreased expression of CAP2 mRNA (PMID 25510870)
- [2,4,4'-trichlorobiphenyl co-treated with 2,5,2',5'-tetrachlorobiphenyl co-treated with 2,4,5,2',5'-pentachlorobiphenyl co-treated with 2,2',3',4,4',5-hexachlorobiphenyl co-treated with 2,4,5,2',4',5'-hexachlorobiphenyl co-treated with PCB 180] results in increased expression of CAPZA1 mRNA (PMID 25510870)
- [2,4,4'-trichlorobiphenyl co-treated with 2,5,2',5'-tetrachlorobiphenyl co-treated with 2,4,5,2',5'-pentachlorobiphenyl co-treated with 2,2',3',4,4',5-hexachlorobiphenyl co-treated with 2,4,5,2',4',5'-hexachlorobiphenyl co-treated with PCB 180] results in decreased expression of CAR12 mRNA (PMID 25510870)
- [2,4,4'-trichlorobiphenyl co-treated with 2,5,2',5'-tetrachlorobiphenyl co-treated with 2,4,5,2',5'-pentachlorobiphenyl co-treated with 2,2',3',4,4',5-hexachlorobiphenyl co-treated with 2,4,5,2',4',5'-hexachlorobiphenyl co-treated with PCB 180] results in decreased expression of CAR7 mRNA (PMID 25510870)
- [2,4,4'-trichlorobiphenyl co-treated with 2,5,2',5'-tetrachlorobiphenyl co-treated with 2,4,5,2',5'-pentachlorobiphenyl co-treated with 2,2',3',4,4',5-hexachlorobiphenyl co-treated with 2,4,5,2',4',5'-hexachlorobiphenyl co-treated with PCB 180] results in decreased expression of CAR8 mRNA (PMID 25510870)
- [2,4,4'-trichlorobiphenyl co-treated with 2,5,2',5'-tetrachlorobiphenyl co-treated with 2,4,5,2',5'-pentachlorobiphenyl co-treated with 2,2',3',4,4',5-hexachlorobiphenyl co-treated with 2,4,5,2',4',5'-hexachlorobiphenyl co-treated with PCB 180] results in decreased expression of CARTPT mRNA (PMID 25510870)
- 2,2',3',4,4',5-hexachlorobiphenyl inhibits the reaction [TNF protein results in increased cleavage of CASP3 protein] (PMID 29704545)
- [2,4,4'-trichlorobiphenyl co-treated with 2,5,2',5'-tetrachlorobiphenyl co-treated with 2,4,5,2',5'-pentachlorobiphenyl co-treated with 2,2',3',4,4',5-hexachlorobiphenyl co-treated with 2,4,5,2',4',5'-hexachlorobiphenyl co-treated with PCB 180] results in decreased expression of CASZ1 mRNA (PMID 25510870)
- [2,4,4'-trichlorobiphenyl co-treated with 2,5,2',5'-tetrachlorobiphenyl co-treated with 2,4,5,2',5'-pentachlorobiphenyl co-treated with 2,2',3',4,4',5-hexachlorobiphenyl co-treated with 2,4,5,2',4',5'-hexachlorobiphenyl co-treated with PCB 180] results in decreased expression of CATSPERD mRNA (PMID 25510870)
- [2,4,4'-trichlorobiphenyl co-treated with 2,5,2',5'-tetrachlorobiphenyl co-treated with 2,4,5,2',5'-pentachlorobiphenyl co-treated with 2,2',3',4,4',5-hexachlorobiphenyl co-treated with 2,4,5,2',4',5'-hexachlorobiphenyl co-treated with PCB 180] results in increased expression of CATSPERG1 mRNA (PMID 25510870)
- [2,4,4'-trichlorobiphenyl co-treated with 2,5,2',5'-tetrachlorobiphenyl co-treated with 2,4,5,2',5'-pentachlorobiphenyl co-treated with 2,2',3',4,4',5-hexachlorobiphenyl co-treated with 2,4,5,2',4',5'-hexachlorobiphenyl co-treated with PCB 180] results in decreased expression of CBLN4 mRNA (PMID 25510870)
- [2,4,4'-trichlorobiphenyl co-treated with 2,5,2',5'-tetrachlorobiphenyl co-treated with 2,4,5,2',5'-pentachlorobiphenyl co-treated with 2,2',3',4,4',5-hexachlorobiphenyl co-treated with 2,4,5,2',4',5'-hexachlorobiphenyl co-treated with PCB 180] results in increased expression of CBX2 mRNA (PMID 25510870)
- [2,4,4'-trichlorobiphenyl co-treated with 2,5,2',5'-tetrachlorobiphenyl co-treated with 2,4,5,2',5'-pentachlorobiphenyl co-treated with 2,2',3',4,4',5-hexachlorobiphenyl co-treated with 2,4,5,2',4',5'-hexachlorobiphenyl co-treated with PCB 180] results in decreased expression of CBX7 mRNA (PMID 25510870)
- [2,4,4'-trichlorobiphenyl co-treated with 2,5,2',5'-tetrachlorobiphenyl co-treated with 2,4,5,2',5'-pentachlorobiphenyl co-treated with 2,2',3',4,4',5-hexachlorobiphenyl co-treated with 2,4,5,2',4',5'-hexachlorobiphenyl co-treated with PCB 180] results in increased expression of CCDC116 mRNA (PMID 25510870)
- [2,4,4'-trichlorobiphenyl co-treated with 2,5,2',5'-tetrachlorobiphenyl co-treated with 2,4,5,2',5'-pentachlorobiphenyl co-treated with 2,2',3',4,4',5-hexachlorobiphenyl co-treated with 2,4,5,2',4',5'-hexachlorobiphenyl co-treated with PCB 180] results in decreased expression of CCDC148 mRNA (PMID 25510870)
- [2,4,4'-trichlorobiphenyl co-treated with 2,5,2',5'-tetrachlorobiphenyl co-treated with 2,4,5,2',5'-pentachlorobiphenyl co-treated with 2,2',3',4,4',5-hexachlorobiphenyl co-treated with 2,4,5,2',4',5'-hexachlorobiphenyl co-treated with PCB 180] results in decreased expression of CCDC175 mRNA (PMID 25510870)
- [2,4,4'-trichlorobiphenyl co-treated with 2,5,2',5'-tetrachlorobiphenyl co-treated with 2,4,5,2',5'-pentachlorobiphenyl co-treated with 2,2',3',4,4',5-hexachlorobiphenyl co-treated with 2,4,5,2',4',5'-hexachlorobiphenyl co-treated with PCB 180] results in decreased expression of CCDC60 mRNA (PMID 25510870)
- [2,4,4'-trichlorobiphenyl co-treated with 2,5,2',5'-tetrachlorobiphenyl co-treated with 2,4,5,2',5'-pentachlorobiphenyl co-treated with 2,2',3',4,4',5-hexachlorobiphenyl co-treated with 2,4,5,2',4',5'-hexachlorobiphenyl co-treated with PCB 180] results in decreased expression of CCDC70 mRNA (PMID 25510870)
- [2,4,4'-trichlorobiphenyl co-treated with 2,5,2',5'-tetrachlorobiphenyl co-treated with 2,4,5,2',5'-pentachlorobiphenyl co-treated with 2,2',3',4,4',5-hexachlorobiphenyl co-treated with 2,4,5,2',4',5'-hexachlorobiphenyl co-treated with PCB 180] results in decreased expression of CCDC74A mRNA (PMID 25510870)
- [2,4,4'-trichlorobiphenyl co-treated with 2,5,2',5'-tetrachlorobiphenyl co-treated with 2,4,5,2',5'-pentachlorobiphenyl co-treated with 2,2',3',4,4',5-hexachlorobiphenyl co-treated with 2,4,5,2',4',5'-hexachlorobiphenyl co-treated with PCB 180] results in increased expression of CCDC8 mRNA (PMID 25510870)
- [2,4,4'-trichlorobiphenyl co-treated with 2,5,2',5'-tetrachlorobiphenyl co-treated with 2,4,5,2',5'-pentachlorobiphenyl co-treated with 2,2',3',4,4',5-hexachlorobiphenyl co-treated with 2,4,5,2',4',5'-hexachlorobiphenyl co-treated with PCB 180] results in decreased expression of CCDC83 mRNA (PMID 25510870)
- [2,4,4'-trichlorobiphenyl co-treated with 2,5,2',5'-tetrachlorobiphenyl co-treated with 2,4,5,2',5'-pentachlorobiphenyl co-treated with 2,2',3',4,4',5-hexachlorobiphenyl co-treated with 2,4,5,2',4',5'-hexachlorobiphenyl co-treated with PCB 180] results in decreased expression of CCDC85B mRNA (PMID 25510870)
